Pathway figure: Putative biosynthetic gene cluster and proposed biosynthetic pathway of dentigerumycin E (1)
Paper: Coculture of Marine Streptomyces sp. With Bacillus sp. Produces a New Piperazic Acid-Bearing Cyclic Peptide. Daniel Shin, et al. Front Chem. 2018;6:498. PMC6201156, Figure 5
